Organism: Yersinia intermedia

Sub-pathway: CO(2) and NH(3) from urea (urease route)
Step 1 of 1: Urease subunit gamma, gene ureA, UniProt Q6UR62, EC 3.5.1.5
  urea + 2 H2O + H(+) = hydrogencarbonate + 2 NH4(+) [RHEA:20557]
  Location: Cytoplasm
  Evidence for the pathway: by sequence model

Pathway: urea degradation (nitrogen metabolism) in Yersinia intermedia.
